MNXR102582: PGPP HP

Reaction: Phosphatidylglycerol phosphate Hp specific + H2O = Phosphatidylglycerol Hp specific + phosphate
Not balanced or not checked.
EC numbers: 3.1.3.27 (phosphatidylglycerophosphatase)

The same reaction in each source database:
- BiGG PGPP_HP (PGPP HP): Phosphate + Phosphatidylglycerol Hp specific = H2O H2O + Phosphatidylglycerol phosphate Hp specific
- ModelSEED rxn10989 (PGPP_HP; PhosphatidylglycerolphosphatephosphataseHpspecific): H2O + PhosphatidylglycerolphosphateHpspecific = Phosphate + PhosphatidylglycerolHpspecific
